Organism: Homo sapiens

Ligands in cell-cell communication lists:
1. ADRB2 (Beta-2 adrenergic receptor): listed by Cellinker (via LIANA)

Receptor: MGLL
Protein name: Monoglyceride lipase